Biotin biosynthesis in Cyanothece sp. (strain PCC 7425 / ATCC 29141)

Class: Cofactor biosynthesis

Member: Putative 8-amino-7-oxononanoate synthase, gene bioF (Cyan7425_0484), UniProt B8HTV6, EC 2.3.1.47
  6-carboxyhexanoyl-[ACP] + L-alanine + H(+) = (8S)-8-amino-7-oxononanoate + holo-[ACP] + CO2 [RHEA:42288]
  Cofactors: pyridoxal 5'-phosphate

Sub-pathway: biotin from 7,8-diaminononanoate
Step 1 of 2: ATP-dependent dethiobiotin synthetase BioD, gene bioD (Cyan7425_1373), UniProt B8HNL6, EC 6.3.3.3
  (7R,8S)-7,8-diammoniononanoate + CO2 + ATP = (4R,5S)-dethiobiotin + ADP + phosphate + 3 H(+) [RHEA:15805]
  (7R,8S)-8-amino-7-(carboxyamino)nonanoate + ATP = (4R,5S)-dethiobiotin + ADP + phosphate + H(+) [RHEA:63684]
  Cofactors: Mg(2+)
  Location: Cytoplasm
  Function: Catalyzes a mechanistically unusual reaction, the ATP-dependent insertion of CO2 between the N7 and N8 nitrogen atoms of 7,8-diaminopelargonic acid (DAPA, also called 7,8-diammoniononanoate) to form a ureido ring (By similarity). This cyanobacterium does not encode bioA (which catalyzes the formation of the precursor for this reaction in the cannonical pathway), instead it encodes bioU, which replaces bioA and also performs the first half of the cannonical BioD reaction. Thus in this organism BioD has a different substrate (By similarity).
  Evidence for the pathway: by sequence model
Step 2 of 2: Biotin synthase, gene bioB (Cyan7425_1531), UniProt B8HPP0, EC 2.8.1.6
  (4R,5S)-dethiobiotin + (sulfur carrier)-SH + 2 reduced [2Fe-2S]-[ferredoxin] + 2 S-adenosyl-L-methionine = (sulfur carrier)-H + biotin + 2 5'-deoxyadenosine + 2 L-methionine + 2 oxidized [2Fe-2S]-[ferredoxin] [RHEA:22060]
  Cofactors: [4Fe-4S] cluster, [2Fe-2S] cluster
  Evidence for the pathway: by sequence model
